TCF3P1 (Homo sapiens): relations recorded in Comparative Toxicogenomics Database

TCF3P1 is affected by S-(1,2-dichlorovinyl)-L-cysteine [PMID 35811015]; lipopolysaccharide [PMID 35811015].